Kinetic measurements of one enzymatic reaction
Euglena gracilis: thioredoxin-disulfide reductase (EC 1.8.1.9), ntr3 (W8VVL6). Source: Biochemical and physiological analyses of NADPH-dependent thioredoxin reductase isozymes in Euglena gracilis (PMID 26025518).
  forward direction; cofactor FAD; Vmax 5.167e-06 ± 5e-07 mol s^-1 g^-1, concentration(Enzyme) 4e-07 M, concentration(NADH) 2.5e-06 to 0.00015 M, kcat 0.1983 ± 0.01667 s^-1, kcat/Km(NADH) 2480 M^-1 s^-1, Km(NADH) 8.06e-05 ± 8.9e-06 M, concentration(5,5'-Dithiobis(2-nitrobenzoic acid)) 0.005 M
Methanosarcina acetivorans: thioredoxin-disulfide reductase (EC 1.8.1.9), MA_1368 (Q8TR16). Source: Molecular characterization of the thioredoxin system from Methanosarcina acetivorans (PMID 25112424).
  forward direction; cofactor FAD; rate law Michaelis-Menten; recombinant; Km(NADH) 0.000736 ± 5.7e-05 M, kcat 0.8167 s^-1, concentration(5,5'-Dithiobis(2-nitrobenzoic acid)) 0.001 M, kcat/Km(NADH) 1117 M^-1 s^-1, concentration(NADH) 5e-06 to 0.002 M, concentration(unknown compound) 5e-07 M

Reaction: NADH + H+ + 5,5'-Dithiobis(2-nitrobenzoic acid) <-> NAD+ + 2 2-Nitro-5-thiobenzoic acid (SABIO-RK)